Organism: Burkholderia pseudomallei (strain 1710b)

Sub-pathway: N-acetyl-alpha-D-glucosamine 1-phosphate from alpha-D-glucosamine 6-phosphate (route II)
Step 2 of 2: Bifunctional protein GlmU, gene glmU (BURPS1710b_0518), UniProt Q3JWX1, EC 2.7.7.23, 2.3.1.157
  alpha-D-glucosamine 1-phosphate + acetyl-CoA = N-acetyl-alpha-D-glucosamine 1-phosphate + CoA + H(+) [RHEA:13725]
  N-acetyl-alpha-D-glucosamine 1-phosphate + UTP + H(+) = UDP-N-acetyl-alpha-D-glucosamine + diphosphate [RHEA:13509]
  Cofactors: Mg(2+)
  Location: Cytoplasm
  Function: Catalyzes the last two sequential reactions in the de novo biosynthetic pathway for UDP-N-acetylglucosamine (UDP-GlcNAc). The C-terminal domain catalyzes the transfer of acetyl group from acetyl coenzyme A to glucosamine-1-phosphate (GlcN-1-P) to produce N-acetylglucosamine-1-phosphate (GlcNAc-1-P), which is converted into UDP-GlcNAc by the transfer of uridine 5-monophosphate (from uridine 5-triphosphate), a reaction catalyzed by the N-terminal domain.
  Evidence for the pathway: by sequence model

Sub-pathway: UDP-N-acetyl-alpha-D-glucosamine from N-acetyl-alpha-D-glucosamine 1-phosphate
Step 1 of 1: Bifunctional protein GlmU, gene glmU (BURPS1710b_0518), UniProt Q3JWX1, EC 2.7.7.23, 2.3.1.157
  alpha-D-glucosamine 1-phosphate + acetyl-CoA = N-acetyl-alpha-D-glucosamine 1-phosphate + CoA + H(+) [RHEA:13725]
  N-acetyl-alpha-D-glucosamine 1-phosphate + UTP + H(+) = UDP-N-acetyl-alpha-D-glucosamine + diphosphate [RHEA:13509]
  Cofactors: Mg(2+)
  Location: Cytoplasm
  Evidence for the pathway: by sequence model

Pathway: UDP-N-acetyl-alpha-D-glucosamine biosynthesis (nucleotide-sugar biosynthesis) in Burkholderia pseudomallei (strain 1710b).
